Pathway figure: Roles of auxin in leaf morphogenesis
Paper: Auxin Biosynthesis, Transport, Signaling, and Its Roles in Plant Leaf Morphogenesis. Han Zheng, et al. Plants (Basel). 2026 Jan;15(1). PMC12787603, F4

Caption: The roles of auxin in leaf morphogenesis. (A) Auxin in initiation of leaf primordium. Initiation of leaf primordium occurs in the SAM, which consists of three layers: L1, L2, and L3. Auxin accumulates on the flanks of the SAM through PIN1/AUX1-mediated transport, triggering primordia development. High auxin levels suppress KNOX1 expression. KNOX1 is essential for maintaining stem cell identity; it enhances CK levels and inhibits GA signaling via IPT7 and GA20oxidase, respectively. (B) Auxin in establishment of leaf polarity. Transcripts of AS1/AS2 accumulate in the adaxial domain of the leaf primordium, transcripts of ARF2/3/4, YAB and KAN accumulate in the abaxia domain, and WOX1/PRS are expressed in the intermediate domain of the leaf primordium. The transcription factors inhibit each other’s expression and control each other. High levels of auxin activates ARF, thereby facilitating the expression of YAB and KAN. Simultaneously, ARF2/3/4 and KAN were inhibited by AS1/AS2. KAN inhibited the expression of WOX1 and PRS, while WOX1 and PRS inhibited the expression of KAN. MP and off-axes enrichment of auxin together localized WOX1 and PRS expression in the intermediate domain. In addition, YAB promotes the expression of WOX1/PRS with KAN and ARF2/3/4. ARF6 and ARF8, induced by auxin, activate the expression of DWF4, thereby initiating the synthesis and signal transduction pathways of BRs. (C) For leaf shape formation, the feedback between auxin transport by PIN1 and up-the-gradient polar localization of PIN1 by auxin creates maxima in auxin concentration. This mechanism requires CUC2 for reorienting PINs. Auxin inhibits CUC2, stabilizing auxin maxima. The protrusions and indentations of serrations reflect areas of high auxin and CUC2 concentrations, respectively. Furthermore, the combination of CIN-TCP and KNOXII exerts a partial repressive effect on CUC2. For leaf size formation, Auxin induces the expression of ARGOS, which sustains the activity of the transcription factor ANT and a key cell cycle regulators, notably CYCD3, to promote cell proliferation, thereby increasing cell number. Auxin promotes cell expansion mainly via SAUR genes, which activate H+-ATPases in the plasma membrane. This process acidifies the apoplast, activates cell wall-loosening enzymes, and facilitates turgor-driven cell growth, ultimately determining leaf size. Note: → denotes positive regulation; T-shaped arrows indicate negative regulation
